# Pcna (proliferating cell nuclear antigen)

Organism: Mus musculus
Source: PhosphoSitePlus regulatory sites

Modified sites with a known effect (3):
- Y114 phosphorylation: NQEKVSDyEMKLMDL | domain PCNA_N | process: cell cycle regulation; cell differentiation, induced | note: distribution of body mass; Y114F +/+ mutant does not re-enter cell cycle for clonal expansion.  Y114F+/+ mice are is resistant to diet-induced obesity compared to WT. | PMID 23201573; 28915506
- K164 ubiquitylation: AVVISCAkNGVKFSA | domain PCNA_C | process: DNA repair, induced; carcinogenesis, altered; DNA repair, altered | PMID 25505145; 28761001; 29721165
- Y211 phosphorylation: HLTFALRyLNFFTKA | domain PCNA_C | function: enzymatic activity, induced; phosphorylation | process: carcinogenesis, induced; cell motility, induced; transcription, altered; signaling pathway regulation; cell growth, induced; apoptosis, inhibited; DNA repair, inhibited; transcription, inhibited | note: induces ALDH activity; inhibits H2AX, TBK1, IRF3 and ATM phosphorylation, regulates cGAS-TBK1-IRF3 pathway | PMID 34433039; 35628489

Protein type: Cell cycle regulation; DNA replication
UniProt: P17918
